Reaction: D-Allose 6-phosphate <-> D-Psicose 6-phosphate (SABIO-RK)

Escherichia coli: ribose-5-phosphate isomerase (EC 5.3.1.6), rpiB (P37351). Source: D-ribose-5-phosphate isomerase B from Escherichia coli is also a functional D-allose-6-phosphate isomerase, while the Mycobacterium tuberculosis enzyme is not (PMID 18640127).
  D-Allose 6-phosphate => D-Psicose 6-phosphate; rate law Michaelis-Menten; recombinant; pH 7.5, 37 °C; kcat 6.1 ± 0.3 s^-1, concentration(D-Allose 6-phosphate) 0.0008 to 0.006 M, Km(D-Allose 6-phosphate) 0.0005 ± 0.0002 M, concentration(unknown compound) 5.2e-08 M, kcat/Km(D-Allose 6-phosphate) 1.2e+04 ± 5000 M^-1 s^-1
Mycobacterium tuberculosis: ribose-5-phosphate isomerase (EC 5.3.1.6), rpiB (P9WKD7). Source: D-ribose-5-phosphate isomerase B from Escherichia coli is also a functional D-allose-6-phosphate isomerase, while the Mycobacterium tuberculosis enzyme is not (PMID 18640127).
  D-Allose 6-phosphate => D-Psicose 6-phosphate; rate law Michaelis-Menten; recombinant; pH 7.5, 37 °C; kcat 0.22 s^-1, concentration(D-Allose 6-phosphate) 0.002 to 0.008 M, concentration(unknown compound) 3.16e-07 M, Km(D-Allose 6-phosphate) 0.016 ± 0.002 M